Automatic matches of the figure's words to Homo sapiens gene names (unchecked): PAIP2, METAP2, GSPT1, EIF4G2, EIF4A1, NEFH, EIF4E, EIF4E2, EIF4E3, EIF3C, MAPK1, HNRNPA1, RPL10A, HNRNPH2, DDX3X, HSP90AA1, HMGB1, SCG2, MEN1, GARS1, GART, PPFIBP1, HSPA8, KPNB1, PDIA3, RPL19, DNAJA1, ANKRD11, BCR, IGKV3D-20

Caption: Transcripts with an abundance of two-fold or greater in PACAP-treated (6 h) compared to vehicle-treated bovine chromaffin cells by two-color microarray analysis (187 transcripts; see ) were used as the input for analysis of potential networks using the signal transduction knowledge environment of Ingenuity (http://www.ingenuity.com). a. Network solely involving 35 PACAP-regulated transcripts. b. Network involving 16 PACAP-regulated transcripts and 12 additional components with Ingenuity-confirmed direct or indirect links to them. c. Network involving 12 PACAP-regulated transcripts and 8 additional components with Ingenuity-confirmed direct or indirect links to them. PACAP-regulated transcripts are depicted in gray and linked components in white. Circular lines above symbols indicate auto-regulation; connecting lines without arrows indicate direct protein interaction deduced from either yeast two-hybrid, enzymatic, or immunoprecipitation assays; dashed and solid arrows indicate indirect (e.g. regulation of mRNA levels) and direct (e.g. enzymatic) activation, and lines ending in orthogonal dash indicate inhibition. Symbols and notations used by the Ingenuity Pathway Assistant in assembling of the networks shown in this and subsequent figures are as follows. The node shapes denote enzymes ( ) , phosphatases ( ) , kinases ( ) , peptidases ( ) , G-protein coupled receptor ( ) , transmembrane receptor ( ) , cytokines ( ) , growth factor ( ) , ion channel ( ) , transporter ( ) , translation factor ( ) , nuclear receptor ( ) , transcription factor ( ) , and other ( ).The edge labels (when included) are represented as follows: A, activation, deactivation; B, binding; E, expression; I, inhibition; L, proteolysis; M, biochemical modification; O, other; P, phosphorylation, dephosphorylation; T, transcription. Edge types include solid lines, direct interactions; dotted lines, indirect interactions; lines without arrows, binding only; arrows, factor acting upon factor nearest to arrowhead; lines terminating in short orthogonal line, inhibition of factor closest to orthogonal line; lines terminating in a combination of the last two edge types, both action upon and inhibition of factor closest to arrowhead. All gene products are defined in the glossary in , which includes active links to Entrez Gene for each component.
Paper: Meta-analysis of microarray-derived data from PACAP-deficient adrenal gland in vivo and PACAP-treated chromaffin cells identifies distinct classes of PACAP-regulated genes. Babru Samal, et al. Peptides. ;28(9):1871-1882. PMC2640456, F1a
Pathway figure: Meta-analysis of microarray-derived data from PACAP-deficient adrenal gland in vivo and PACAP-treated chromaffin cells identifies distinct classes of PACAP-regulated genes
